# CueR regulon

Organism: Magnetospirillum magnetotacticum MS-1
Source: RegPrecise 3
Regulator type: Transcription factor
Regulation mode: activator (repressor)
Size: 5 genes in 4 operons
Method: comparative genomics reconstruction; positions are relative to the first gene's start codon

Regulated operons:
Operon copA2
  Site: ACCTTCCCATTGTAGGAAGCC at -127 (score 5.1)
  copA2 (Magn03006556): Copper-translocating P-type ATPase (EC 3.6.3.4)
Operon copZ2
  Site: ACCTTCCCACCATGGGAACGA at -58 (score 5.4)
  copZ2 (Magn03006555): Copper chaperone
Operon copZ
  Site: ACCTTCCATCGGCTGGAAGGT at -61 (score 5.5)
  copZ (Magn03009756): Copper chaperone
Operon copA-cueR
  Site: ACCTTCCAGTGACTGGAAGGT at -60 (score 5.8)
  copA (Magn03009759): Copper-translocating P-type ATPase (EC 3.6.3.4)
  cueR (Magn03009758): Copper-responsive transcriptional regulator, MerR family

Biological process: Copper resistance
Effector: Copper ion, (Cu+)
Regulator family: MerR
Regulator locus tag: Magn03009758
Regulog: CueR - Rhodospirillales
